MNXR172750: beta-galactosidase

Reaction: beta-D-galactose + D-sorbitol = lactitol + H2O
Mass and charge balanced.
EC numbers: 3.2.1.23 (beta-galactosidase)

The same reaction in each source database:
- SABIO-RK 14947: H2O + Lactitol = beta-D-Galactose + D-Sorbitol
